Target: PTPRA
Organism: Homo sapiens
Identifier: P18433
Protein name: Receptor-type tyrosine-protein phosphatase alpha

Regulation collected from pathway and interaction resources:
1. SRC (Proto-oncogene tyrosine-protein kinase Src) activates (majority of sources) or inhibits PTPRA [Adhesome, ELM, HINT, HPRD, HPRD-phos, IntAct, PhosphoPoint, PhosphoSite, SIGNOR, Wang, iPTMnet, phosphoELM; PMID 10698938, 11923305, 20158519, 7518772, 7691597, 9535845, 33961781, 16497976, 17016520, 17389395, 18578522, 20068231, 12468645, 8647855, 9261115, 10623581, 16505154, 16507567, 8670803]
2. FYN (Tyrosine-protein kinase Fyn) activates or inhibits PTPRA [Adhesome, HPRD, PhosphoPoint, SPIKE, Wang; PMID 10562275, 12682088, 1715582, 18948260, 8413237, 8980254, 9535845, 16713569]
3. GRB2 (Growth factor receptor-bound protein 2) inhibits PTPRA [Adhesome, CA1, Cui2007, HINT, HPRD, IntAct, SPIKE, Wang; PMID 11923305, 7518772, 8670803, 28065597, 28330616, 33961781, 35271311, 16189514]
4. PRKCD (Protein kinase C delta type) activates PTPRA [BEL-Large-Corpus, HPRD, HPRD-phos, PhosphoPoint, PhosphoSite, REACH, SIGNOR, Sparser, Wang, iPTMnet, phosphoELM; PMID 11676480, 11923305, 19651622, 17081983, 23532252, 15212693, 18809727]
5. PTPRA (Receptor-type tyrosine-protein phosphatase alpha) inhibits PTPRA [DEPOD, HINT, HPRD, HPRD-phos, Lit-BM-17, SIGNOR; PMID 7518772, 11401727, 15978577, 32139509]
6. BCAR1 (Breast cancer anti-estrogen resistance protein 1) inhibits PTPRA [Adhesome, HPRD; PMID 10787408, 16814111, 15588985]
7. PRKCA (Protein kinase C alpha type) activates PTPRA [Adhesome, Wang, phosphoELM; PMID 12826681, 7537734, 19144319]
8. CALM1 (Calmodulin-1) acts on PTPRA [CellTalkDB, Fantom5, HPRD, iTALK; PMID 32196115, 10893241]
9. GAS1 (Growth arrest-specific protein 1) acts on PTPRA [ICELLNET; PMID 36178190]
10. MARCHF9 (E3 ubiquitin-protein ligase MARCHF9) inhibits PTPRA [SIGNOR; PMID 19457934]
11. NCAM1 (Neural cell adhesion molecule 1) acts on PTPRA [CellTalkDB, Fantom5, STRING, iTALK; PMID 32196115]
12. SPTAN1 (Spectrin alpha chain, non-erythrocytic 1) acts on PTPRA [CellTalkDB, Reactome; PMID 32196115]
13. SPTBN2 (Spectrin beta chain, non-erythrocytic 2) acts on PTPRA [CellTalkDB, Reactome; PMID 32196115]
14. Signalling regulators without a cited paper, each acts on PTPRA: CAMK2A [iPTMnet]
15. Signalling regulators without a cited paper, each activates PTPRA: PRKCE, PRKCQ, PRKD1 [Wang]
16. YY1 (Transcriptional repressor protein YY1) induces transcription of PTPRA [ExTRI, NTNU.Curated; PMID 10585862, 10787423]
17. FOXP3 (Forkhead box protein P3) regulates transcription of PTPRA [HTRIdb; PMID 20554955]
18. TP53 (Cellular tumor antigen p53) represses transcription of PTPRA [ExTRI, NTNU.Curated; PMID 10787423]
19. hsa-miR-636 targets the mRNA of PTPRA [miRTarBase; PMID 31821171]
20. Phosphorylation at Ser180 by PRKCD [HPRD, KEA, PhosphoSite; PMID 11676480, 11923305, 19651622]; PRKCA [KEA; PMID 19144319, 7537734]
21. Phosphorylation at Ser189 by PRKCD [HPRD, KEA, PhosphoSite, REACH, SIGNOR, Sparser, phosphoELM; PMID 11676480, 11923305, 19651622, 17081983, 18809727]
22. Phosphorylation at Ser204 by PRKCD [HPRD, KEA, PhosphoSite, REACH, Sparser; PMID 11676480, 11923305, 18809727]; PRKCA [KEA; PMID 19144319, 7537734]
23. Phosphorylation at Ser213 by PRKCD [BEL-Large-Corpus, HPRD, KEA, PhosphoSite, SIGNOR, phosphoELM; PMID 11676480, 11923305, 15212693]
24. Dephosphorylation at Tyr789 by PTPRA [DEPOD, HPRD; PMID 7518772]
25. Phosphorylation at Tyr789 by SRC [HPRD, KEA, PhosphoSite; PMID 11923305, 16497976, 17016520, 17389395, 18578522, 20068231, 7518772]
26. Dephosphorylation at Tyr798 by PTPRA [HPRD; PMID 7518772]
27. Phosphorylation at Tyr798 by SRC [HPRD, KEA, PhosphoSite, SIGNOR, phosphoELM; PMID 11923305, 16497976, 17016520, 17389395, 18578522, 20068231, 7518772]; PTPRA [SIGNOR; PMID 7518772]
28. Binding partners, no direction known: PIK3CA [Adhesome, Wang; PMID 11676480]; PTPRF [Adhesome, HPRD; PMID 10777529]; UVRAG [SPIKE; PMID 20562859]

Intercellular roles and location: cell surface, extracellular, intracellular, plasma membrane, plasma membrane transmembrane, transmembrane
NetPath pathways: Epidermal growth factor receptor (EGFR); T Cell Receptor (TCR)